Relations of Homo sapiens GDPD2 in HumanCyc, through Pathway Commons
These relations were computed from reaction records, so a cited paper may support only one of the underlying steps.

GDPD2 catalyses a step that precedes the step catalysed by GPAM; GPAT2; GPAT3; GPAT4; PGS1; SULT1C3; SULT1E1.
GDPD2 controls consumption of an sn-glycerol 3-phosphate.
GDPD2 controls production of alcohol; sn-glycerol 3-phosphate(2-).